Reaction: Hexacyanoferrate(III) + 1-Butanol <-> Butanal + Hexacyanoferrate(II) (SABIO-RK)
MetaNetX Reaction: MNXR172521

Pseudomonas putida: alcohol dehydrogenase (azurin) (EC 1.1.9.1), qbdA (Q8GR64). Source: Electron transfer from quinohemoprotein alcohol dehydrogenase to blue copper protein azurin in the alcohol oxidase respiratory chain of Pseudomonas putida HK5 (PMID 10320337).
  - Hexacyanoferrate(III) + 1-Butanol => Butanal + Hexacyanoferrate(II); rate law Michaelis-Menten; pH 8, 25 °C; concentration(1-Butanol) 0.001 M, Vmax 0.0007583 mol s^-1 g^-1, Km(Hexacyanoferrate(III)) 9.5e-05 M, kcat 52.3 s^-1